Drug group: Citric acid
KEGG drug group DG00111

## Members
* D00037  Citric acid, anhydrous (USP); Anhydrous citric acid (JP18)
* D01222  Citric acid monohydrate (USP); Citric acid hydrate (JP18)  <JP>

## Comment
* ATC code: A09AB04
